MNXR121172: medium-chain-enoyl-CoA hydratase

Reaction: (2E,5Z)-dodecadienoyl-CoA + H2O = (3S)-hydroxy-(5Z)-dodecenoyl-CoA
Mass and charge balanced.
EC numbers: 4.2.1.74 (medium-chain-enoyl-CoA hydratase)

The same reaction in each source database:
- MetaCyc RXN-17797: (S)-3-hydroxy-(5Z)-dodecenoyl-CoA <=> (2E,5Z)-dodec-2,5-dienoyl-CoA + H2O
- ModelSEED rxn41507: (S)-3-hydroxy-(5Z)-dodecenoyl-CoA = H2O + (2E,5Z)-dodecenoyl-CoA
- VMH RE2921M: Water + trans,cis-dodeca-2,5-dienoyl-CoA => 3(S)-3-hydroxydodecen-(5Z)-oyl-CoA
- VMH RE2921X: Water + trans,cis-dodeca-2,5-dienoyl-CoA => 3(S)-3-hydroxydodecen-(5Z)-oyl-CoA
